Phosphotyrosine (cpd03912) in ModelSEED biochemistry

formula C9H10NO6P, charge -2, mass 260.0; SMILES [NH3+][C@@H](Cc1ccc(OP(=O)([O-])[O-])cc1)C(=O)[O-]; InChIKey DCWXELXMIBXGTH-QMMMGPOBSA-L

Synonyms: (2S)-2-ammonio-3-[4-(phosphonatooxy)phenyl]propanoate; (2S)-2-azaniumyl-3-[4-(phosphonatooxy)phenyl]propanoate; 4-O-phospho-L-tyrosine; L-Tyrosine, dihydrogen phosphate (ester); O(4)-phosphonato-L-tyrosine(2-); O-phospho-L-tyrosine; O-phospho-L-tyrosine(2-); O-phosphono-L-tyrosine(2-)

KEGG C06501; MetaCyc CPD-3728; ChEBI 62338; BiGG tyrp

Formed in:
- Phosphotyrosine [inside] <=> Phosphotyrosine [outside] (rxn09337)
- H+ [outside] + Phosphotyrosine [outside] <=> H+ [inside] + Phosphotyrosine [inside] (rxn12580)
Consumed in:
- H2O + Phosphotyrosine <=> Phosphate + L-Tyrosine (rxn09336)